Organism: Homo sapiens
Source: DisGeNet, disease

Members (9):
1. A2M, CDKN1B, CTNNB1, HNF1A, HRAS, NR1I3, PTEN, TMEM70, UBE2E2

Category: Hepatocellular Adenoma